Caption: The coexpression network involved in the photosynthetic pathway in Populus. The putative regulatory network of PEGs (blue circles), lncRNAs (orange circles) and miRNAs (green circles) constructed by coexpression analysis and ncRNA prediction. The blue, orange and green lines represent the PEG–PEG, lncRNA‐PEG and miRNA‐PEG interactions, respectively. The dotted lines indicate potential interactions, including coexpression interactions and the interactions of lncRNAs with their putative target PEGs; the solid lines indicate interactions verified by degradome sequencing.
Paper: Genetic dissection of the gene coexpression network underlying photosynthesis in Populus . Liang Xiao, et al. Plant Biotechnol J. 2020 Apr;18(4):1015-1026. PMC7061883, F1
Pathway figure: Coexpression network involved in the photosynthetic pathway in Populus
